Reaction: Succinylhydroxamate + NH4(+) = succinamic acid + hydroxylamine
Not balanced or not checked.
Compounds:
- Succinylhydroxamate (MNXM163583; sabiorkM:25066)
- NH4(+) (MNXM729302; chebi:28938), H4N, charge 1, SMILES [H][N+]([H])([H])[H]
- succinamic acid (MNXM21908; chebi:50398), C4H7NO3, charge 0, SMILES NC(=O)CCC(=O)O
- hydroxylamine (MNXM730229; chebi:15429), H3NO, charge 0, SMILES [H]ON([H])[H]

The same reaction in each source database:
- SABIO-RK: Hydroxylamine + Succinamate = NH3 + Succinylhydroxamate

Names: omega-amidase
EC numbers: 3.5.1.3 (omega-amidase)
Source identifiers: SABIO-RK 10218
MetaNetX MNXR129527
